12-hydroxy-(5Z,8Z,10E,14Z)-eicosatetraenoate + ATP + CoA = 12-hydroxy-(5Z,8Z,10E,14Z)-eicosatetraenoyl-CoA + AMP + diphosphate
Rhea reaction RHEA:52112

Participants:
- 12-hydroxy-(5Z,8Z,10E,14Z)-eicosatetraenoate [12-HETE(1−)]: CHEBI:90718; formula C20H31O3, charge -1; SMILES CCCCC/C=C\CC(O)/C=C/C=C\C/C=C\CCCC(=O)[O-]
- ATP [ATP(4−)]: CHEBI:30616; formula C10H12N5O13P3, charge -4; SMILES Nc1ncnc2c1ncn2[C@@H]1O[C@H](COP(=O)([O-])OP(=O)([O-])OP(=O)([O-])[O-])[C@@H](O)[C@H]1O
- CoA [coenzyme A(4−)]: CHEBI:57287; formula C21H32N7O16P3S, charge -4; SMILES CC(C)(COP(=O)([O-])OP(=O)([O-])OC[C@H]1O[C@@H](n2cnc3c(N)ncnc32)[C@H](O)[C@@H]1OP(=O)([O-])[O-])[C@@H](O)C(=O)NCCC(=O)NCCS
- 12-hydroxy-(5Z,8Z,10E,14Z)-eicosatetraenoyl-CoA [12-hydroxy-(5Z,8Z,10E,14Z)-icosatetraenoyl-CoA(4−)]: CHEBI:136408; formula C41H62N7O18P3S, charge -4; SMILES CCCCC/C=C\CC(O)/C=C/C=C\C/C=C\CCCC(=O)SCCNC(=O)CCNC(=O)[C@H](O)C(C)(C)COP(=O)([O-])OP(=O)([O-])OC[C@H]1O[C@@H](n2cnc3c(N)ncnc32)[C@H](O)[C@@H]1OP(=O)([O-])[O-]
- AMP [adenosine 5'-monophosphate(2−)]: CHEBI:456215; formula C10H12N5O7P, charge -2; SMILES Nc1ncnc2c1ncn2[C@@H]1O[C@H](COP(=O)([O-])[O-])[C@@H](O)[C@H]1O
- diphosphate [diphosphate(3−)]: CHEBI:33019; formula HO7P2, charge -3; SMILES O=P([O-])([O-])OP(=O)([O-])O
Reaction SMILES (left to right): CCCCC/C=C\CC(O)/C=C/C=C\C/C=C\CCCC(=O)[O-].NC1=NC=NC2=C1N=CN2[C@@H]1O[C@H](COP(=O)([O-])OP(=O)([O-])OP(=O)([O-])[O-])[C@@H](O)[C@H]1O.CC(C)(COP(=O)([O-])OP(=O)([O-])OC[C@H]1O[C@@H](N2C=NC3=C2N=CN=C3N)[C@H](O)[C@@H]1OP(=O)([O-])[O-])[C@@H](O)C(=O)NCCC(=O)NCCS>>CCCCC/C=C\CC(O)/C=C/C=C\C/C=C\CCCC(=O)SCCNC(=O)CCNC(=O)[C@H](O)C(C)(C)COP(=O)([O-])OP(=O)([O-])OC[C@H]1O[C@@H](N2C=NC3=C2N=CN=C3N)[C@H](O)[C@@H]1OP(=O)([O-])[O-].NC1=NC=NC2=C1N=CN2[C@@H]1O[C@H](COP(=O)([O-])[O-])[C@@H](O)[C@H]1O.O=P([O-])([O-])OP(=O)([O-])O
Status: approved, chemically balanced.
Gene Ontology function: GO:0004467 long-chain fatty acid-CoA ligase activity
Specific form of: a long-chain fatty acid + ATP + CoA = a long-chain fatty acyl-CoA + AMP + diphosphate (RHEA:15421)

Enzymes curated in Swiss-Prot (17 proteins, 5 organisms):
- Rattus norvegicus (Rat): Acsl4, Long-chain-fatty-acid--CoA ligase 4 (O35547; physiological direction left-to-right; experimental; PMID:28209804); Acsl5, Long-chain-fatty-acid--CoA ligase 5 (O88813; physiological direction left-to-right; experimental; PMID:28209804); Acsl1, Long-chain-fatty-acid--CoA ligase 1 (P18163; physiological direction left-to-right; experimental; PMID:28209804); Acsl6, Long-chain-fatty-acid--CoA ligase 6 (P33124; physiological direction left-to-right; experimental; PMID:28209804); Acsl3, Fatty acid CoA ligase Acsl3 (Q63151; physiological direction left-to-right; experimental; PMID:28209804)
- Cavia porcellus (Guinea pig): ACSL1, Long-chain-fatty-acid--CoA ligase 1 (Q9JID6; physiological direction left-to-right; by similarity)
- Homo sapiens (Human): ACSL4, Long-chain-fatty-acid--CoA ligase 4 (O60488; physiological direction left-to-right; by similarity); ACSL3, Fatty acid CoA ligase Acsl3 (O95573; physiological direction left-to-right; by similarity); ACSL1, Long-chain-fatty-acid--CoA ligase 1 (P33121; physiological direction left-to-right; by similarity); ACSL6, Long-chain-fatty-acid--CoA ligase 6 (Q9UKU0; physiological direction left-to-right; by similarity); ACSL5, Long-chain-fatty-acid--CoA ligase 5 (Q9ULC5; physiological direction left-to-right; by similarity)
- Mus musculus (Mouse): Acsl1, Long-chain-fatty-acid--CoA ligase 1 (P41216; physiological direction left-to-right; by similarity); Acsl5, Long-chain-fatty-acid--CoA ligase 5 (Q8JZR0; physiological direction left-to-right; by similarity); Acsl6, Long-chain-fatty-acid--CoA ligase 6 (Q91WC3; physiological direction left-to-right; by similarity); Acsl3, Fatty acid CoA ligase Acsl3 (Q9CZW4; physiological direction left-to-right; by similarity); Acsl4, Long-chain-fatty-acid--CoA ligase 4 (Q9QUJ7; physiological direction left-to-right; by similarity)
- Pongo abelii (Sumatran orangutan) (Pongo pygmaeus abelii): ACSL3, Fatty acid CoA ligase Acsl3 (Q5R668; physiological direction left-to-right; by similarity)

Literature: PMID:28209804
